Flow chart of BNP signaling pathway induced by BmK I
Brain natriuretic peptide suppresses pain induced by BmK I, a sodium channel-specific modulator, in rats. Zheng-Wei Li, et al. J Headache Pain. 2016;17(1):90. PMC5042912, F10
